TAF1A (TATA box binding protein (TBP)-associated factor, RNA polymerase I, A, 48kDa)
Signalling relations curated in SPIKE. Organism: Homo sapiens.

Member of: SL1 (complex)
Upstream: SIRT1 inhibits (-) TAF1A by deacetylation [Lempiainen 2009, PMID 19796927]
Upstream: SP1 activates (+) TAF1A by transcription regulation [Asaka 2008, PMID 18809386]
Interacts with: TAF1C (IP) [PMID 16713569]; TAF1B (IP) [PMID 16713569, 17318177]; TBP (IP) [PMID 16713569, 17318177]; SET (IP) [PMID 16189514, 17318177]; TP53 (IP) [PMID 16713569]